Timp1 (MGI:MGI:98752)
Organism: Mus musculus
Type: Gene Ontology causal activity model

Annotated activities:
- Timp1 acts causally upstream of or within connective tissue replacement involved in inflammatory response wound healing [PMID 23100531]
Other statements:
- Timp1 (located in basement membrane) [PMID 12950084]
- Timp1 (located in extracellular matrix) [PMID 12950084]